Organism: Schizosaccharomyces pombe (strain 972 / ATCC 24843) (Fission yeast)

Member: Succinate-semialdehyde dehydrogenase [NADP(+)] 1, gene ssd1, UniProt Q9US47, EC 1.2.1.16
  succinate semialdehyde + NAD(+) + H2O = succinate + NADH + 2 H(+) [RHEA:13217]
  succinate semialdehyde + NADP(+) + H2O = succinate + NADPH + 2 H(+) [RHEA:13213]
  Location: Cytoplasm
  Function: Catalyzes the oxidation of succinate semialdehyde to succinate. Can utilize both NAD(+) or NADP(+) as a coenzyme. Functions in a gamma-aminobutyrate (GABA) degradation pathway that allows growth utilizing GABA as a nitrogen source. Functions in the GABA shunt, which allows to bypass 2 reactions in the TCA cycle by removing alpha-ketoglutarate from the cycle and feeding succinate and NADH back into the cycle.
  Evidence for the pathway: by similarity
Member: Succinate-semialdehyde dehydrogenase [NADP(+)] 2, gene ssd2, UniProt Q9UTM8, EC 1.2.1.16
  succinate semialdehyde + NAD(+) + H2O = succinate + NADH + 2 H(+) [RHEA:13217]
  succinate semialdehyde + NADP(+) + H2O = succinate + NADPH + 2 H(+) [RHEA:13213]
  Location: Cytoplasm
  Function: Catalyzes the oxidation of succinate semialdehyde to succinate. Can utilize both NAD(+) or NADP(+) as a coenzyme. Functions in the GABA shunt, which allows to bypass 2 reactions in the TCA cycle by removing alpha-ketoglutarate from the cycle and feeding succinate and NADH back into the cycle.
  Evidence for the pathway: by similarity

Pathway: 4-aminobutanoate degradation (amino-acid degradation) in Schizosaccharomyces pombe (strain 972 / ATCC 24843) (Fission yeast).
